Frizzled-9 (gene FZD9, UniProt O00144, HMDBP07705, locus 7q11.23); also called CD349 antigen, Fz-9, FzE6, hFz9

Organism: Homo sapiens
Location: Cell membrane; Multi-pass membrane protein
General function: Involved in cell surface receptor linked signaling pathway
Specific function: Receptor for Wnt proteins. Most of frizzled receptors are coupled to the beta-catenin canonical signaling pathway, which leads to the activation of disheveled proteins, inhibition of GSK- 3 kinase, nuclear accumulation of beta-catenin and activation of Wnt target genes. A second signaling pathway involving PKC and calcium fluxes has been seen for some family members, but it is not yet clear if it represents a distinct pathway or if it can be integrated in the canonical pathway, as PKC seems to be required for Wnt-mediated inactivation of GSK-3 kinase. Both pathways seem to involve interactions with G-proteins. May be involved in transduction and intercellular transmission of polarity information during tissue morphogenesis and/or in differentiated tissues
Domains: Fz (PF01392), Frizzled (PF01534)

Associated metabolites:
Calcium

Gene Ontology:
Component: membrane; cell part
Function: transmembrane receptor activity; receptor activity; signal transducer activity; molecular transducer activity
Process: signaling; signaling pathway; cell surface receptor linked signaling pathway

References:
PMID 12853948, PMID 9707618, PMID 9147651